# EVC2 mutation
KEGG variant 132884v1, Homo sapiens
Type: Loss of function
Gene: EVC2  limbin isoform 1

## Variations
- mutations; OmimVar: 607261

## Networks
- HH signaling (nt06501)

## Diseases
- Ellis-van Creveld syndrome (H00503)
- Weyers acrofacial dysostosis (H02158)

## References
- Sasai N et al. Hedgehog Signal and Genetic Disorders. Front Genet 10:1103 (2019) doi:10.3389/fgene.2019.01103
- Ruiz-Perez VL and Goodship JA. Ellis-van Creveld syndrome and Weyers acrodental dysostosis are caused by cilia-mediated diminished response to hedgehog ligands. Am J Med Genet C Semin Med Genet 151C:341-51 (2009) doi:10.1002/ajmg.c.30226
